Gria2-Grip1-Nsg1-Stx12 complex
Organism: Rattus norvegicus
Source: CORUM 5.0

Subunits:
- Gria2
- Grip1
- Nsg1
- Stx12